Predicted human protein complexes, hu.MAP 2.0, confidence level 5 of 5 (1 is the highest)

Complex 04324: AKAP8L, AKAP8
Complex 04332: FAM98B, AXIN1, EFL1
Complex 04334: CELSR3, ADGRV1, RNF157, PSG8, GFM2
Complex 04335: RACGAP1, SHCBP1, KIF23
Complex 04336: DPEP2, HYAL2, DPEP3, LRFN3
Complex 04338: CPNE4, CPNE6, EBF3
Complex 04339: RGPD2, NEMP1, ADCY9, B2M
Complex 04341: SPTY2D1, ZNF701, RBMX2, RRP1B, GPATCH4
Complex 04342: KIAA0586, CDC16, GNPTG, PLCH1, STIL
Complex 04343: KRTAP13-2, NIF3L1, ZNF326, RBMX, AVP
Complex 04346: GOLGB1, SNAP23, AGGF1, NBR1, SCGN
Complex 04347: VPS51, SRPK2, CAND2, RCOR2, SRPK1
Complex 04355: PRPF38B, LSM14B, UBE2O, LUC7L, RSPO1, CILK1, SIRT3, C1QBP, LBR
Complex 04356: PABPC3, GALK2
Complex 04360: TBC1D2, KRT40
Complex 04362: ARHGEF26, MTIF2, PPA2
Complex 04364: KIAA0930, CEP162, EIF1AD, IQGAP1, YWHAE, HBS1L, PDCD4, PCLAF, YWHAZ, YWHAG, YWHAB, STUB1, YWHAH, YWHAQ, NKD2, TXN2, CBX3, SGTB, HDGF, SFN
Complex 04365: TINAGL1, ARFGEF2, CLNS1A, RENBP, COPRS, WDR77, RIOK1, PRMT5
Complex 04371: PMAIP1, BAK1, MCL1, BBC3
Complex 04374: CUEDC2, PRR36, USP37, FZR1
Complex 04377: EEF1AKMT1, KHDRBS3, EEF1A2, VARS1, NXPH2
Complex 04379: TAMM41, ATP4A, ERO1B, KLK8, LIPC
Complex 04383: GPBP1L1, METAP2, PLIN5, PLCD3, TC2N
Complex 04384: ALDH9A1, CARD19, SAMHD1, GSK3B, TRAK1, AXIN1, RHOT1, GSK3A, EFHD2, TRAK2, FRAT1
Complex 04385: SUPT20H, SUPT3H, YEATS2, TADA2B, SUPT7L, CIBAR1, TADA2A, KAT2A, TAF9B, TAF12, KAT14, TADA1, SGF29, KAT2B, TAF10, TAF5L, TAF6L, TADA3, MBIP, ZZZ3, TAF9
Complex 04387: DNAH10, WFDC2, PDIA5, WDR81, CNPY2, WDR91
Complex 04389: ERCC6L, PTPN9, PRKD1, EYA3, EYA4, SIX2, EYA2, EYA1, SIX1
Complex 04390: DENND2C, FBXO27, HID1, BOC
Complex 04391: EPN2, EPN3
Complex 04397: ATP1A3, TM9SF2, ATP1B3, ATP12A, SLC1A3, FADS2, ACSL3, SYNPR, CPT2, LNPK
Complex 04404: SPRED2, SNUPN, PDP1
Complex 04405: EFCAB2, KDM5C, IQCN
Complex 04415: SPECIALin_UniProt_but_no_gene, SELENBP1, ALDH5A1, NIT1, WBP2, PNPO
Complex 04417: PLXNA2, LACRT, LCN1
Complex 04418: VKORC1L1, AGPAT3, GPR89B
Complex 04425: SNRNP35, DENND4B, SNRNP48, PDCD7, ZMAT5, RNPC3, ZRSR2, TTC33
Complex 04427: KIR2DS2, KIR2DS1, KIR2DS5, KIR3DP1
Complex 04431: DEPDC1B, CARD14, TTC31, DAPK1, IFI30, NOMO1
Complex 04432: CEP128, MTCL2, TSNAX
Complex 04437: AKR1B10, POFUT1, DNAH5, PGK1